Ern2 (MGI:MGI:1349436)
Organism: Mus musculus
Type: Gene Ontology causal activity model

Annotated activities:
- Ern2 acts causally upstream of or within intrinsic apoptotic signaling pathway in response to endoplasmic reticulum stress [direct assay: PMID 9755171]
- Ern2 acts causally upstream of or within response to endoplasmic reticulum stress [mutant phenotype: PMID 11238559]